Protein: IKBKG (inhibitor of nuclear factor kappa B kinase regulatory subunit gamma)
Species: Homo sapiens
Database: PhosphoSitePlus regulatory sites
Protein type: Adaptor/scaffold; Protein kinase, regulatory subunit
UniProt: Q9Y6K9

Modified sites with a known effect (17):
- S8 phosphorylation: MNRHLWKsQLCEMVQ | function: protein stabilization | process: transcription, induced | PMID 27929056
- S17 phosphorylation: LCEMVQPsGGPAADQ | function: protein stabilization | process: transcription, induced | PMID 27929056
- S31 phosphorylation: QDVLGEEsPLGKPAM | function: protein stabilization | process: transcription, induced | PMID 27929056
- S43 phosphorylation: PAMLHLPsEQGAPET | function: sumoylation; molecular association, regulation; ubiquitination; intracellular localization | process: transcription, induced; signaling pathway regulation | protein binding: IKKB (induced) | note: induces NF-KB pathway and induces NF-KB activation/transcription | PMID 31932854
- S68 phosphorylation: LRDAIRQsNQILRER | domain NEMO | function: molecular association, regulation | protein binding: IKKG (disrupted); IKKB (disrupted) | note: phosphorylation attenuates amino-terminal protein dimerization;  decreases TNF-alpha-induced NF-kB and IKKalpha activity. | PMID 17977820
- S85 phosphorylation: ELLHFQAsQREEKEF | domain NEMO | function: molecular association, regulation; ubiquitination; intracellular localization; phosphorylation | process: transcription, induced; transcription, altered | protein binding: ATM (induced) | PMID 16497931; 18583959; 21811235; 30254148
- K277 ubiquitylation: AEEALVAkQEVIDKL | domain CC2-LZ | function: activity, inhibited | process: transcription, induced; transcription, inhibited | note: regulates activation of NF-kB | PMID 14651848; 19223549; 28490597
- K277 sumoylation: AEEALVAkQEVIDKL | domain CC2-LZ | function: molecular association, regulation; intracellular localization | process: apoptosis, inhibited; transcription, induced | protein binding: ATM (induced) | PMID 14651848; 16906147; 18583959; 20065354
- K285 ubiquitylation: QEVIDKLkEEAEQHK | domain CC2-LZ | function: activity, induced; ubiquitination | process: apoptosis, inhibited; transcription, induced; signaling pathway regulation | note: regulates NF-kB ignaling and mitochondrial integrity; Loss of LUBAC impaired TNF mediated NF-kB activation, HOIL-1 deficiency (ubiquitylation) enhances apoptosis; activation of TAK1  IKK and NF-kB after genotoxic stress; K-R mutants cause embryonic lethality, complemented by TNFR1 loss, regulates NF-kB activation and NOD2 signaling in response to innate immune agonists | PMID 15620648; 17728323; 19136968; 20932475; 21811235; 23453807; 23871670
- K309 sumoylation: KAQADIYkADFQAER | domain CC2-LZ | function: molecular association, regulation; intracellular localization | process: apoptosis, inhibited; transcription, induced | protein binding: ATM (induced) | PMID 14651848; 16906147; 18583959; 20065354
- K309 ubiquitylation: KAQADIYkADFQAER | domain CC2-LZ | function: ubiquitination; intracellular localization | process: carcinogenesis, inhibited; apoptosis, inhibited; transcription, induced; signaling pathway regulation | PMID 14651848; 19136968; 19223549; 21811235; 23453807; 30254148
- K321 ubiquitylation: AERQAREkLAEKKEL | domain CC2-LZ | process: signaling pathway regulation | PMID 17728323
- K325 ubiquitylation: AREKLAEkKELLQEQ | domain CC2-LZ | process: signaling pathway regulation | PMID 17728323
- K326 ubiquitylation: REKLAEKkELLQEQL | domain CC2-LZ | function: protein degradation | process: signaling pathway regulation | PMID 17728323; 32935379
- Y374 phosphorylation: PLPPAPAyLSSPLAL | function: enzymatic activity, inhibited; phosphorylation | process: signaling pathway regulation | note: modulates IFKB phosphorylation;  regulation of TCR mediated calcium (Ca2+) influx;  NF-kB pathway | PMID 23131831
- S377 phosphorylation: PAPAYLSsPLALPSQ | function: enzymatic activity, inhibited; phosphorylation | process: signaling pathway regulation | note: modulates IFKB phosphorylation;  regulation of TCR mediated calcium (Ca2+) influx;  NF-kB pathway | PMID 23131831
- K399 ubiquitylation: PPDFCCPkCQYQAPD | domain zf_C2H2_10 | function: enzymatic activity, induced | process: transcription, induced; signaling pathway regulation | note: K-R mutants cause embryonic lethality, complemented by TNFR1 loss, regulates NF-kB activation and NOD2 signaling in response to innate immune agonists | PMID 14695475; 15125833; 17363905; 17728323; 23871670
